CREB-CBP (CREB1-CREB binding protein)
Signalling relations curated in SPIKE. Organism: Homo sapiens.

Complex with members: CREB1, CREBBP
Downstream: CREB-CBP activates (+) HSD3B1 by transcription regulation [Fang 2011, PMID 21826657]